MNXR175146: xenobiotic-transporting ATPase

Reaction: H(+) [side 1] + ADP [side 1] + chromomycin A3 [side 2] + phosphate [side 1] = ATP [side 1] + chromomycin A3 [side 1] + H2O [side 1]
Mass and charge balanced. Transport between compartments.
Compounds:
- H(+) (MNXM1; mnx:PROTON), H, charge 1, SMILES [H+]
- ADP (MNXM40333; chebi:456216), C10H12N5O10P2, charge -3, SMILES NC1=NC=NC2=C1N=CN2[C@@H]1O[C@H](COP(=O)([O-])OP(=O)([O-])[O-])[C@@H](O)[C@H]1O
- chromomycin A3 (MNXM46665; chebi:34638), C57H82O26, charge 0, SMILES CO[C@@H]1[C@H](O)C[C@@H](O[C@@H]2C[C@H](OC3=C(C)C(O)=C4C(=C3)C=C3C[C@@H]([C@H](OC)C(=O)[C@@H](O)[C@@H](C)O)[C@H](O[C@H]5C[C@@H](O[C@H]6C[C@@H](O[C@H]7C[C@](C)(O)[C@@H](OC(C)=O)[C@H](C)O7)[C@H](O)[C@@H](C)O6)[C@H](O)[C@@H](C)O5)C(=O)C3=C4O)O[C@H](C)[C@@H]2OC(C)=O)O[C@@H]1C
- phosphate (MNXM9; chebi:43474), HO4P, charge -2, SMILES [H]OP(=O)([O-])[O-]
- ATP (MNXM3; chebi:30616), C10H12N5O13P3, charge -4, SMILES NC1=NC=NC2=C1N=CN2[C@@H]1O[C@H](COP(=O)([O-])OP(=O)([O-])OP(=O)([O-])[O-])[C@@H](O)[C@H]1O
- H2O (WATER; mnx:WATER), H2O, charge 0, SMILES [H]O[H]
EC numbers: 3.6.3.44 (Transferred entry: 7.6.2.2)

The same reaction in each source database:
- ModelSEED rxn18844 (xenobiotic-transporting ATPase; 3.6.3.44-RXN.ce.metaexp.CPD-14362_CPD-14362; ATP phosphohydrolase (steroid-exporting); ATP phosphohydrolase (xenobiotic-exporting); MDR protein; P-glycoprotein; PDR protein; multidrug-resistance protein; pleiotropic-drug-resistance protein; steroid-transporting ATPase): H2O [inside] + ATP [inside] + Toyomycin [inside] = ADP [inside] + Phosphate [inside] + H+ [inside] + Toyomycin [outside]
